3beta-Hydroxy-4beta-methyl-5alpha-cholest-7-ene-4alpha-carboxylate (cpd02939) in ModelSEED biochemistry

formula C29H47O3, charge -1, mass 443.0; SMILES CC(C)CCC[C@@H](C)[C@H]1CC[C@H]2C3=CC[C@@H]4[C@](C)(CC[C@H](O)[C@@]4(C)C(=O)[O-])[C@H]3CC[C@]12C; InChIKey UQFZKTIHSICSPG-DSHYQQBWSA-M

Synonyms: (3beta,4alpha,5alpha)-3-hydroxy-4-methylcholest-7-ene-4-carboxylate; 17-(1,5-dimethylhexyl)-3-hydroxy-4,10,13-trimethyl-2,3,4,5,6,9, 10,11,12,13,14,15,16,17-tetradecahydro-1H-cyclopenta[a] phenanthrene-4-carboxylic acid; 4alpha-carboxy-4beta-methyl-5alpha-cholest-7-ene-3beta-ol

KEGG C04840; MetaCyc CPD-5846; ChEBI 58387

Formed in:
- NAD + O2 + 2 H+ + 3beta-Hydroxy-4beta-methyl-5alpha-cholest-7-ene-4alpha-carbaldehyde => H2O + NADH + 3beta-Hydroxy-4beta-methyl-5alpha-cholest-7-ene-4alpha-carboxylate (rxn03999, EC 1.14.13.72)
- NADPH + O2 + 3beta-Hydroxy-4beta-methyl-5alpha-cholest-7-ene-4alpha-carbaldehyde => H2O + NADP + 3beta-Hydroxy-4beta-methyl-5alpha-cholest-7-ene-4alpha-carboxylate (rxn04003, EC 1.14.13.72)
- NADH + O2 + 3beta-Hydroxy-4beta-methyl-5alpha-cholest-7-ene-4alpha-carbaldehyde => H2O + NAD + 3beta-Hydroxy-4beta-methyl-5alpha-cholest-7-ene-4alpha-carboxylate (rxn11661, EC 1.14.13.72)
- 3 O2 + 2 H+ + 4,4-Dimethyl-5alpha-cholest-7-en-3beta-ol + 3 NADH-P-OR-NOP <=> 4 H2O + 3beta-Hydroxy-4beta-methyl-5alpha-cholest-7-ene-4alpha-carboxylate + 3 NAD-P-OR-NOP (rxn23451, EC 1.14.13.72)
- O2 + 3beta-Hydroxy-4beta-methyl-5alpha-cholest-7-ene-4alpha-carbaldehyde + NADH-P-OR-NOP <=> H2O + 3beta-Hydroxy-4beta-methyl-5alpha-cholest-7-ene-4alpha-carboxylate + NAD-P-OR-NOP (rxn24145, EC 1.14.13.72)
- 3 NADPH + 3 O2 + 2 H+ + 4,4-Dimethyl-5alpha-cholest-7-en-3beta-ol => 4 H2O + 3 NADP + 3beta-Hydroxy-4beta-methyl-5alpha-cholest-7-ene-4alpha-carboxylate (rxn37184, EC 1.14.13.72)
- 3 NADH + 3 O2 + 2 H+ + 4,4-Dimethyl-5alpha-cholest-7-en-3beta-ol => 4 H2O + 3 NAD + 3beta-Hydroxy-4beta-methyl-5alpha-cholest-7-ene-4alpha-carboxylate (rxn37185, EC 1.14.13.72)
- 3 O2 + 5 H+ + 4,4-Dimethyl-5alpha-cholest-7-en-3beta-ol + 6 FERROCYTOCHROME-B5 <=> 4 H2O + 3beta-Hydroxy-4beta-methyl-5alpha-cholest-7-ene-4alpha-carboxylate + 6 FERRICYTOCHROME-B5 (rxn46833)
- O2 + H+ + 3beta-Hydroxy-4beta-methyl-5alpha-cholest-7-ene-4alpha-carbaldehyde + 2 FERROCYTOCHROME-B5 <=> H2O + 3beta-Hydroxy-4beta-methyl-5alpha-cholest-7-ene-4alpha-carboxylate + 2 FERRICYTOCHROME-B5 (rxn47996)
- 3 O2 + 5 H+ + 4,4-Dimethyl-5alpha-cholest-7-en-3beta-ol + 6 Fe(II)-[cytochrome b5] <=> 4 H2O + 3beta-Hydroxy-4beta-methyl-5alpha-cholest-7-ene-4alpha-carboxylate + 6 Fe(III)-[cytochrome b5] (rxn53847)
- O2 + H+ + 3beta-Hydroxy-4beta-methyl-5alpha-cholest-7-ene-4alpha-carbaldehyde + 2 Fe(II)-[cytochrome b5] <=> H2O + 3beta-Hydroxy-4beta-methyl-5alpha-cholest-7-ene-4alpha-carboxylate + 2 Fe(III)-[cytochrome b561] (rxn53850)
Consumed in:
- NAD + 3beta-Hydroxy-4beta-methyl-5alpha-cholest-7-ene-4alpha-carboxylate <=> NADH + CO2 + 4alpha-Methyl-5alpha-cholest-7-en-3-one (rxn03093, EC 1.1.1.170)
- NADP + 3beta-Hydroxy-4beta-methyl-5alpha-cholest-7-ene-4alpha-carboxylate <=> NADPH + CO2 + 4alpha-Methyl-5alpha-cholest-7-en-3-one (rxn04947, EC 1.1.1.170)
- 3beta-Hydroxy-4beta-methyl-5alpha-cholest-7-ene-4alpha-carboxylate + NAD-P-OR-NOP <=> CO2 + 4alpha-Methyl-5alpha-cholest-7-en-3-one + NADH-P-OR-NOP (rxn16861, EC 1.1.1.170)
- 3beta-Hydroxy-4beta-methyl-5alpha-cholest-7-ene-4alpha-carboxylate + NAD-P-OR-NOP <=> CO2 + NADH-P-OR-NOP + 4beta-methyl-5alpha-cholest-7-en-3-one (rxn59100)